fomocain
Homo sapiens, Comparative Toxicogenomics Database, MeSH C100275

Fomocain results in decreased activity of protein:
- KCNH2 (PMID 28551711)
